Nfix mouse PMID:27878595
Organism: Mus musculus
Type: Gene Ontology causal activity model

Activities:
1. activity of Nfix [direct assay: PMID 27878595]
   occurs in: embryo [PMID 27878595]

2. activity of Nfix [direct assay: PMID 27878595]
   occurs in: rhombic lip [PMID 27878595]

3. activity of Nfix [direct assay: PMID 27878595]
   occurs in: cerebral cortex ventricular zone [PMID 27878595]

4. activity of Nfix [direct assay: PMID 27878595]
   occurs in: progenitor cell [PMID 27878595]

5. activity of Nfix [direct assay: PMID 27878595]
   occurs in: brain [PMID 27878595]

6. activity of Nfix [direct assay: PMID 27878595]
   occurs in: interneuron [PMID 27878595]

7. activity of Nfix [direct assay: PMID 27878595]
   occurs in: cerebellum external granule cell layer [PMID 27878595]

8. activity of Nfix [direct assay: PMID 27878595]
   occurs in: cerebellum [PMID 27878595]

9. activity of Nfix [direct assay: PMID 27878595]
   occurs in: granule cell [PMID 27878595]

10. activity of Nfix [direct assay: PMID 27878595]
   occurs in: Bergmann glial cell [PMID 27878595]

Gene products: Nfix